MNXR157206: Exchange of TyrThr

Reaction: Tyrosyl-Threonine [side 1] = Tyrosyl-Threonine [side 2]
Mass and charge balanced. Transport between compartments.
Compounds:
- Tyrosyl-Threonine (MNXM744967; biggM:tyrthr), C13H18N2O5, charge 0, SMILES C[C@@H](O)[C@H](NC(=O)[C@H](N)CC1=CC=C(O)C=C1)C(=O)O

The same reaction in each source database:
- BiGG EX_tyrthr_e (Exchange of TyrThr): Tyrosyl-Threonine [model boundary] = Tyrosyl-Threonine [extracellular]
